The shikimate pathway
Amino Acid Biosynthesis Inhibitors in Tuberculosis Drug Discovery. Michela Guida, et al. Pharmaceutics. 2024 Jun;16(6). PMC11206623, F1

A schematic representation of the shikimate pathway. The most relevant targets are depicted in dotted boxes

Candidate Homo sapiens genes, from OCR of the figure and alias matching: PAEP, PREP, PTPN22, LNCAROD, DHPS, PIEZO1, SHPK
